BAP1: innate immunity interactions
Curated in InnateDB. Organism: Homo sapiens.

BAP1 interacts with HCFC1 (physical association). anti bait coimmunoprecipitation, epithelial cell, embryonic kidney cell line, PMID 19615732; affinity chromatography technology, PMID 19815555; affinity chromatography technology, PMID 19615732; affinity chromatography technology, PMID 20805357; affinity chromatography technology, PMID 19188440; affinity chromatography technology, PMID 21642991; affinity chromatography technology, PMID 22683710; anti bait coimmunoprecipitation, PMID 24211834; affinity chromatography technology, PMID 24703950; affinity chromatography technology, PMID 24211834
BAP1 interacts with JMJD6 (physical association). anti tag coimmunoprecipitation, epithelial cell, embryonic kidney cell line, PMID 19615732
FOXK1 interacts with BAP1 (physical association). anti bait coimmunoprecipitation, epithelial cell, embryonic kidney cell line, PMID 19615732; affinity chromatography technology, PMID 19815555; affinity chromatography technology, PMID 19615732